Relations of Homo sapiens PPIL4 in HumanCyc, through Pathway Commons
The pairs below are inferred automatically from reactions and complexes. Any citations are for those, not for the pair itself.

PPIL4 controls consumption of peptidylproline (omega=180).
PPIL4 controls production of peptidylproline (omega=0).